Pathway: selenocysteinyl-tRNA(Sec) biosynthesis
Organism: Desulfotalea psychrophila (strain LSv54 / DSM 12343)

Class: Aminoacyl-tRNA biosynthesis

Sub-pathway: L-seryl-tRNA(Sec) from L-serine and tRNA(Sec)
Step 1 of 1: Serine--tRNA ligase, gene serS (DP1764), UniProt Q6AMD2, EC 6.1.1.11
  tRNA(Ser) + L-serine + ATP = L-seryl-tRNA(Ser) + AMP + diphosphate + H(+) [RHEA:12292]
  tRNA(Sec) + L-serine + ATP = L-seryl-tRNA(Sec) + AMP + diphosphate + H(+) [RHEA:42580]
  Location: Cytoplasm
  Function: Catalyzes the attachment of serine to tRNA(Ser). Is also able to aminoacylate tRNA(Sec) with serine, to form the misacylated tRNA L-seryl-tRNA(Sec), which will be further converted into selenocysteinyl-tRNA(Sec).
  Evidence for the pathway: by sequence model

Sub-pathway: selenocysteinyl-tRNA(Sec) from L-seryl-tRNA(Sec) (bacterial route)
Step 1 of 1: L-seryl-tRNA(Sec) selenium transferase, gene selA (DP1691), UniProt Q6AMK5, EC 2.9.1.1
  L-seryl-tRNA(Sec) + selenophosphate + H(+) = L-selenocysteinyl-tRNA(Sec) + phosphate [RHEA:22728]
  Cofactors: pyridoxal 5'-phosphate
  Location: Cytoplasm
  Function: Converts seryl-tRNA(Sec) to selenocysteinyl-tRNA(Sec) required for selenoprotein biosynthesis.
  Evidence for the pathway: by sequence model
